# PPAT
Type: protein
Organism: Homo sapiens
Identifier: Q06203
Protein name: Amidophosphoribosyltransferase

Targets:
PPAT up-regulates the activity of Purine_biosynthesis (phenotype) (indirect). PMID 28029518
PPAT up-regulates the quantity of 5-phospho-beta-D-ribosylaminium(1-) (small molecule) by chemical modification. PMID 8106516, PMID 9914248
PPAT up-regulates the quantity of L-glutamate(1-) (small molecule) by chemical modification. PMID 9914248
PPAT down-regulates the quantity of 5-phospho-α-D-ribose 1-diphosphate (small molecule) by chemical modification. PMID 9914248
PPAT down-regulates the quantity of L-glutamine zwitterion (small molecule) by chemical modification. PMID 8106516